Organism: Homo sapiens
Source: CORUM
Cell line: in vitro
Purification: far western blotting; western blot
Reference: PMID 15677448

Subunits (1):
- PDE5A (phosphodiesterase 5A): cGMP-specific 3',5'-cyclic phosphodiesterase; 2 copies

Complex: PDE5A homodimer
The cGMP-binding cGMP-specific phosphodiesterase (PDE5) contains a catalytic domain that hydrolyzes cGMP and a regulatory (R) domain. The R domain binds cGMP allosterically, provides for dimerization, and is phosphorylated at a site regulated by allosteric cGMP binding (PMID: 15677448). PDE5 mediates the hydrolysis of the cyclic nucleotide cGMP into its inactive form. Levels of PDE5 in the temporal cortex of AD patients are significantly higher than those of age-matched healthy control subjects. Inhibition of PDE5 suppresses cGMP hydrolysis, resulting in the activation of protein kinase G (PKG) and increased phosphorylation of CREB at Ser133, which rescues LTP impairment and cognitive dysfunction in an amyloid precursor protein/presenilin-1 (APP/PS1) AD mouse mode (PMID: 35804462). human cDNA expressed in Sf9 cells;
Functions: 3',5'-cyclic-nucleotide phosphodiesterase activity; 3',5'-cGMP-stimulated cyclic-nucleotide phosphodiesterase activity; cGMP binding; protein homodimerization activity
Disease: PDE5 is the target of sildenafil (Viagra TM), tadalafil (Cialis TM), and vardenafil (LevitraTM), all of which are in use for treatment of maladies associated with vascular disease (PMID: 15677448).
Drugs: In PDE5 holoenzyme, allosteric cGMP binding increases the catalytic site binding affinity for the inhibitors sildenafil, tadalafil, and vardenafil (PMID: 15677448). The PDE5 inhibitor sildenafil improves memory function and reverses cognitive deficits by restoring CREB signaling in APP/PS1 and aged Tg2576 transgenic AD. The oral administration of sildenafil increases CBF and cerebral oxygen metabolism in AD patients. The PDE5 inhibitor, tadalafil, enhances spatial memory by decreasing tau protein levels in J20 transgenic AD mice. (PMID: 35804462). The PDE5 inhibitor udenafil improves insulin sensitivity by increasing mitochondrial function in adipocytes and ameliorates nonalcoholic fatty liver disease by improving mitochondrial function (PMID: 33895552). The blood-brain barrier penetrating phosphodiesterase 5 (PDE5) inhibitor, mirodenafil (5-ethyl-2-7-n-propyl-3,5-dihydrro-4H-pyrrolo[3,2-d]pyrimidin-4-one), ameliorates Alzheimer-like pathology and symptoms (PMID: 35804462). Dipyridamole is a potential pharmacological agent to prevent vascular stenosis because of its antiproliferative properties. Dipyridamole caused an enrichment of cells in G(0)/G(1) and a corresponding reduction of cells in S phase. It primarily targets PDE5, the major cGMP hydrolyzing enzyme in vascular smooth muscle (PMID: 17169124). Neuroprotective efficacy of dipyridamole in human patients appears unlikely, since it does not penetrate the blood-brain barrier. It has little effects on cAMP but mainly elevates cGMP levels (PMID: 28904388). Pentoxifylline (PTX) is nonspecific PDE inhibitor, e.g. known to stimulate sperm motility in vitro and has been used to treat sperm prior to insemination (PMID: 29256125).
